A compound

## Properties
  Formula: C4H6ClF3O
  Exact mass: 162.0059
  Mol weight: 162.54

This compound is 2-Chloro-1,1,2-trifluoroethyl ethyl ether.
KEGG compound C14700
Also called: Ethoxyflurane

## Cross-references
  CAS: 310-71-4
  PubChem: 17395699
  ChEBI: 34266
  J-GLOBAL: J404.104F
